# Laminin-521 complex
Organism: Mus musculus
Complex Portal accession: CPX-3017
Also called: LM-521; Laminin-11 complex
Assembly: Heterotrimer.

Major component of basment membranes which binds to cells via a high affinity, cell-surface receptor. Role in the attachment, migration and organization of cells into tissues during embryonic development by interacting with other extracellular matrix components.

Properties: Complex glycoprotein, consisting of three different polypeptide chains (alpha, beta, gamma), which are bound to each other by disulfide bonds into a cross-shaped molecule comprising one long and three short arms with globules at each end.

Gene Ontology: laminin-11 complex (GO:0043260); extracellular matrix structural constituent (GO:0005201); regulation of cell migration (GO:0030334); regulation of embryonic development (GO:0045995); regulation of cell adhesion (GO:0030155)

Components:
Lamc1 (Laminin subunit gamma-1, UniProt P02468), 1 copy
Lama5 (Laminin subunit alpha-5, UniProt Q61001), 1 copy
Lamb2 (Laminin subunit beta-2, UniProt Q61292), 1 copy

Evidence: biological system reconstruction evidence based on inference from background scientific knowledge used in manual assertion (ECO:0005547)
References: PMID 17453709